(1R,4aS,7S,7aR)-1-hydroxy-7-methyl-1,4a,5,6,7,7a-hexahydrocyclopenta[c]pyran-4-carbaldehyde (cpd35731) in ModelSEED biochemistry

formula C10H14O3, charge 0, mass 182.219; SMILES C[C@H]1CC[C@@H]2C(C=O)=CO[C@@H](O)[C@@H]21; InChIKey VWIYAPDYXJYDDI-JZKKDOLYSA-N

Synonyms: 7-deoxyloganetic aldehyde; iridotrial

MetaCyc CPD-16440; ChEBI 141989

Formed in:
- O2 + Reduced flavin + 7-deoxyloganetic alcohol <=> 2 H2O + H+ + Flavin + (1R,4aS,7S,7aR)-1-hydroxy-7-methyl-1,4a,5,6,7,7a-hexahydrocyclopenta[c]pyran-4-carbaldehyde (rxn43377)
- O2 + 7-deoxyloganetic alcohol + reduced [NADPH--hemoprotein reductase] <=> 2 H2O + H+ + (1R,4aS,7S,7aR)-1-hydroxy-7-methyl-1,4a,5,6,7,7a-hexahydrocyclopenta[c]pyran-4-carbaldehyde + oxidized [NADPH--hemoprotein reductase] (rxn54314)
Consumed in:
- O2 + Reduced flavin + (1R,4aS,7S,7aR)-1-hydroxy-7-methyl-1,4a,5,6,7,7a-hexahydrocyclopenta[c]pyran-4-carbaldehyde <=> H2O + 2 H+ + Flavin + 7-deoxyloganetate (rxn46426)
- O2 + (1R,4aS,7S,7aR)-1-hydroxy-7-methyl-1,4a,5,6,7,7a-hexahydrocyclopenta[c]pyran-4-carbaldehyde + reduced [NADPH--hemoprotein reductase] <=> H2O + 2 H+ + 7-deoxyloganetate + oxidized [NADPH--hemoprotein reductase] (rxn54315)